Organism: Thermus thermophilus (strain ATCC 27634 / DSM 579 / HB8)

Sub-pathway: glycine from L-serine
Step 1 of 1: Serine hydroxymethyltransferase, gene glyA (TTHA1524), UniProt Q5SI56, EC 2.1.2.1
  (6R)-5,10-methylene-5,6,7,8-tetrahydrofolate + glycine + H2O = (6S)-5,6,7,8-tetrahydrofolate + L-serine [RHEA:15481]
  Cofactors: pyridoxal 5'-phosphate
  Location: Cytoplasm
  Function: Catalyzes the reversible interconversion of serine and glycine with tetrahydrofolate (THF) serving as the one-carbon carrier. This reaction serves as the major source of one-carbon groups required for the biosynthesis of purines, thymidylate, methionine, and other important biomolecules. Also exhibits THF-independent aldolase activity toward beta-hydroxyamino acids, producing glycine and aldehydes, via a retro-aldol mechanism.
  Evidence for the pathway: by sequence model

Pathway: glycine biosynthesis (amino-acid biosynthesis) in Thermus thermophilus (strain ATCC 27634 / DSM 579 / HB8).
